TNF signaling network noise normalized to the noise that is contributed by the common TNF–TNFR segment, based upon the data in
Noise decomposition of intracellular biochemical signaling networks using nonequivalent reporters. Alex Rhee, et al. Proc Natl Acad Sci U S A. 2014 Dec 2;111(48):17330-17335. PMC4260601, F4

(A) TNF signaling network noise normalized to the noise that is contributed by the common TNF–TNFR segment, based upon the data in . The map demonstrates asymmetry in the amount of noise contributed by the NF-κB and JNK pathways and shows that the majority of noise in the JNK pathway is contributed downstream of the TNF receptor complex. (B) Illustration of a noise decomposition of a larger network. Given a hypothetical signaling network of six nodes and two readouts (C and E), only three noise values can be ascertained. With the addition of two new readouts (F and G), a more comprehensive noise decomposition map can be constructed that can guide further investigations.

Text mining of the figure suggests these Homo sapiens genes: NFKB1, NFKB2, RELB, MAPK8, REL, MAPK10, RELA, ATF2, TNF, MAPK9, JUN
